Organism: Bacillus subtilis 168
Source: SubtiWiki

Genes in order:
1. tetL (BSU_40780): tetracycline resistance leader peptide
2. tetB (BSU_40770): metal-tetracycline/H+ antiporter

Sigma factor: sigA

Operon: tetL to tetB operon
